THOC5: pathway-derived functional interactions
Reactome functional interaction network. Organism: Homo sapiens.

- THOC5 acts on [catalysis, same complex, shared input] NXF1, NXF2, NXT1.
- THOC5 is acted on by [activation, shared input] AAAS, NDC1, NUP107, NUP133, NUP153, NUP155, NUP160, NUP188, NUP205, NUP210, NUP214, NUP35, NUP37, NUP42, NUP43, NUP50, NUP54, NUP58, NUP62, NUP85, NUP88, NUP93, NUP98, POM121, POM121C, RAE1, RANBP2, SEC13, SEH1L, TPR.
- THOC5 is acted on by [catalysis, same complex, shared input] CLP1, CPSF6, CPSF7, NUDT21, PCF11.
- THOC5 is acted on by [expression control] GABPA.
- THOC5 is functionally linked, without direction, to [same complex, shared input] ALYREF, CASC3, CBL, CDC40, CHTOP, CPSF1, CPSF2, CPSF3, CPSF4, CSF1, CSF1R, CSTF1, CSTF2, CSTF2T, CSTF3, DDX39A, DDX39B, DHX38, EIF4A3, FIP1L1, FYN, GAB2, GAB3, GRAP2, GRB2, HCK, IL34, INPP5D, INPPL1, LYN, MAGOH, MAGOHB, NCBP1, NCBP2, PABPN1, PAPOLA, PIK3CA, PIK3CB, PIK3CD, PIK3R1, PLCG2, POLDIP3, PTPN11, RBM8A, RNPS1, SARNP, SHC1, SLU7, SRC, SRRM1, SRSF1, SRSF11, SRSF2, SRSF3, SRSF4, SRSF5, SRSF6, SRSF7, SRSF9, STAT1, STAT3, SYMPK, U2AF1, U2AF1L4, U2AF2, UPF3B, WDR33, YES1, ZC3H11A.
- THOC5 is functionally linked, without direction, to [same complex] THOC1, THOC2, THOC3, THOC6, THOC7.